Relations of Homo sapiens H2AC16 in PhosphoSitePlus, through Pathway Commons

H2AC16 has its phosphorylation controlled by BUB1 [PMID 18669648, 20068231, 20929775, 21712546, 22071147, 22099307 and 12 more]; CSNK2A1 [PMID 34532094]; DCAF1 [PMID 18669648, 20068231, 20929775, 21712546, 22071147, 22099307 and 12 more]; RPS6KA5 [PMID 15010469, 16319397, 21406692, 28784805]; TRPM6 [PMID 15010469, 16319397, 21406692, 28784805]; VRK1 [PMID 18669648, 20068231, 20929775, 21712546, 22071147, 22099307 and 12 more].